Operon: ypfM
Species: Escherichia coli K-12 MG1655
Database: RegulonDB 14.5
Location: 2590807-2590866, reverse strand
Promoter sequences: the transcription start is the capital letter

Genes in order:
1. ypfM (b4606): uncharacterized protein YpfM

Transcription units:
- ypfM, from promoter ypfMp, start -104 from ypfM, sequence tatctcgaaatgttgctgtgtatcacatacaaatcatcaccgcaggaccatagtatttacAtaagatttgtcccccggagg. Weak evidence.
